Linsidomine (INN)
KEGG drug D07161

## Properties
Formula: C6H10N4O2
Exact mass: 170.0804
Mol weight: 170.17

## Efficacy
Vasodilator

## Classification
Anatomical Therapeutic Chemical (ATC) classification > C CARDIOVASCULAR SYSTEM > C01 CARDIAC THERAPY > C01D VASODILATORS USED IN CARDIAC DISEASES > C01DX Other vasodilators used in cardiac diseases > C01DX18 Linsidomine

## Comment
ATC code: C01DX18

## Cross-references
CAS: 33876-97-0
PubChem: 51091500
LigandBox: D07161
